Left side:
- 4 x malonyl-CoA [malonyl-CoA(5−)]: CHEBI:57384; formula C24H33N7O19P3S, charge -5; SMILES CC(C)(COP(=O)([O-])OP(=O)([O-])OC[C@H]1O[C@@H](n2cnc3c(N)ncnc32)[C@H](O)[C@@H]1OP(=O)([O-])[O-])[C@@H](O)C(=O)NCCC(=O)NCCSC(=O)CC(=O)[O-]
- acetyl-CoA [acetyl-CoA(4−)]: CHEBI:57288; formula C23H34N7O17P3S, charge -4; SMILES CC(=O)SCCNC(=O)CCNC(=O)[C@H](O)C(C)(C)COP(=O)([O-])OP(=O)([O-])OC[C@H]1O[C@@H](n2cnc3c(N)ncnc32)[C@H](O)[C@@H]1OP(=O)([O-])[O-]
- 5 x NADPH [NADPH(4−)]: CHEBI:57783; formula C21H26N7O17P3, charge -4; SMILES NC(=O)C1=CN([C@@H]2O[C@H](COP(=O)([O-])OP(=O)([O-])OC[C@H]3O[C@@H](n4cnc5c(N)ncnc54)[C@H](OP(=O)([O-])[O-])[C@@H]3O)[C@@H](O)[C@H]2O)C=CC1
- 9 x H(+) [hydron]: CHEBI:15378; formula H, charge 1; SMILES [H+]
Right side:
- 7-methylmellein: CHEBI:192524; formula C11H12O3, charge 0; SMILES Cc1ccc2c(c1O)C(=O)OC(C)C2
- 3 x CO2 [carbon dioxide]: CHEBI:16526; formula CO2, charge 0; SMILES O=C=O
- 5 x NADP(+) [NADP(3−)]: CHEBI:58349; formula C21H25N7O17P3, charge -3; SMILES NC(=O)c1ccc[n+]([C@@H]2O[C@H](COP(=O)([O-])OP(=O)([O-])OC[C@H]3O[C@@H](n4cnc5c(N)ncnc54)[C@H](OP(=O)([O-])[O-])[C@@H]3O)[C@@H](O)[C@H]2O)c1
- 5 x CoA [coenzyme A(4−)]: CHEBI:57287; formula C21H32N7O16P3S, charge -4; SMILES CC(C)(COP(=O)([O-])OP(=O)([O-])OC[C@H]1O[C@@H](n2cnc3c(N)ncnc32)[C@H](O)[C@@H]1OP(=O)([O-])[O-])[C@@H](O)C(=O)NCCC(=O)NCCS
- 4 x H2O [water]: CHEBI:15377; formula H2O, charge 0; SMILES O
Reaction SMILES (left to right): CC(C)(COP(=O)([O-])OP(=O)([O-])OC[C@H]1O[C@@H](N2C=NC3=C2N=CN=C3N)[C@H](O)[C@@H]1OP(=O)([O-])[O-])[C@@H](O)C(=O)NCCC(=O)NCCSC(=O)CC(=O)[O-].CC(C)(COP(=O)([O-])OP(=O)([O-])OC[C@H]1O[C@@H](N2C=NC3=C2N=CN=C3N)[C@H](O)[C@@H]1OP(=O)([O-])[O-])[C@@H](O)C(=O)NCCC(=O)NCCSC(=O)CC(=O)[O-].CC(C)(COP(=O)([O-])OP(=O)([O-])OC[C@H]1O[C@@H](N2C=NC3=C2N=CN=C3N)[C@H](O)[C@@H]1OP(=O)([O-])[O-])[C@@H](O)C(=O)NCCC(=O)NCCSC(=O)CC(=O)[O-].CC(C)(COP(=O)([O-])OP(=O)([O-])OC[C@H]1O[C@@H](N2C=NC3=C2N=CN=C3N)[C@H](O)[C@@H]1OP(=O)([O-])[O-])[C@@H](O)C(=O)NCCC(=O)NCCSC(=O)CC(=O)[O-].CC(=O)SCCNC(=O)CCNC(=O)[C@H](O)C(C)(C)COP(=O)([O-])OP(=O)([O-])OC[C@H]1O[C@@H](N2C=NC3=C2N=CN=C3N)[C@H](O)[C@@H]1OP(=O)([O-])[O-].NC(=O)C1=CN([C@@H]2O[C@H](COP(=O)([O-])OP(=O)([O-])OC[C@H]3O[C@@H](N4C=NC5=C4N=CN=C5N)[C@H](OP(=O)([O-])[O-])[C@@H]3O)[C@@H](O)[C@H]2O)C=CC1.NC(=O)C1=CN([C@@H]2O[C@H](COP(=O)([O-])OP(=O)([O-])OC[C@H]3O[C@@H](N4C=NC5=C4N=CN=C5N)[C@H](OP(=O)([O-])[O-])[C@@H]3O)[C@@H](O)[C@H]2O)C=CC1.NC(=O)C1=CN([C@@H]2O[C@H](COP(=O)([O-])OP(=O)([O-])OC[C@H]3O[C@@H](N4C=NC5=C4N=CN=C5N)[C@H](OP(=O)([O-])[O-])[C@@H]3O)[C@@H](O)[C@H]2O)C=CC1.NC(=O)C1=CN([C@@H]2O[C@H](COP(=O)([O-])OP(=O)([O-])OC[C@H]3O[C@@H](N4C=NC5=C4N=CN=C5N)[C@H](OP(=O)([O-])[O-])[C@@H]3O)[C@@H](O)[C@H]2O)C=CC1.NC(=O)C1=CN([C@@H]2O[C@H](COP(=O)([O-])OP(=O)([O-])OC[C@H]3O[C@@H](N4C=NC5=C4N=CN=C5N)[C@H](OP(=O)([O-])[O-])[C@@H]3O)[C@@H](O)[C@H]2O)C=CC1.[H+].[H+].[H+].[H+].[H+].[H+].[H+].[H+].[H+]>>CC1=CC=C2CC(C)OC(=O)C2=C1O.O=C=O.O=C=O.O=C=O.NC(=O)C1=CC=C[N+]([C@@H]2O[C@H](COP(=O)([O-])OP(=O)([O-])OC[C@H]3O[C@@H](N4C=NC5=C4N=CN=C5N)[C@H](OP(=O)([O-])[O-])[C@@H]3O)[C@@H](O)[C@H]2O)=C1.NC(=O)C1=CC=C[N+]([C@@H]2O[C@H](COP(=O)([O-])OP(=O)([O-])OC[C@H]3O[C@@H](N4C=NC5=C4N=CN=C5N)[C@H](OP(=O)([O-])[O-])[C@@H]3O)[C@@H](O)[C@H]2O)=C1.NC(=O)C1=CC=C[N+]([C@@H]2O[C@H](COP(=O)([O-])OP(=O)([O-])OC[C@H]3O[C@@H](N4C=NC5=C4N=CN=C5N)[C@H](OP(=O)([O-])[O-])[C@@H]3O)[C@@H](O)[C@H]2O)=C1.NC(=O)C1=CC=C[N+]([C@@H]2O[C@H](COP(=O)([O-])OP(=O)([O-])OC[C@H]3O[C@@H](N4C=NC5=C4N=CN=C5N)[C@H](OP(=O)([O-])[O-])[C@@H]3O)[C@@H](O)[C@H]2O)=C1.NC(=O)C1=CC=C[N+]([C@@H]2O[C@H](COP(=O)([O-])OP(=O)([O-])OC[C@H]3O[C@@H](N4C=NC5=C4N=CN=C5N)[C@H](OP(=O)([O-])[O-])[C@@H]3O)[C@@H](O)[C@H]2O)=C1.CC(C)(COP(=O)([O-])OP(=O)([O-])OC[C@H]1O[C@@H](N2C=NC3=C2N=CN=C3N)[C@H](O)[C@@H]1OP(=O)([O-])[O-])[C@@H](O)C(=O)NCCC(=O)NCCS.CC(C)(COP(=O)([O-])OP(=O)([O-])OC[C@H]1O[C@@H](N2C=NC3=C2N=CN=C3N)[C@H](O)[C@@H]1OP(=O)([O-])[O-])[C@@H](O)C(=O)NCCC(=O)NCCS.CC(C)(COP(=O)([O-])OP(=O)([O-])OC[C@H]1O[C@@H](N2C=NC3=C2N=CN=C3N)[C@H](O)[C@@H]1OP(=O)([O-])[O-])[C@@H](O)C(=O)NCCC(=O)NCCS.CC(C)(COP(=O)([O-])OP(=O)([O-])OC[C@H]1O[C@@H](N2C=NC3=C2N=CN=C3N)[C@H](O)[C@@H]1OP(=O)([O-])[O-])[C@@H](O)C(=O)NCCC(=O)NCCS.CC(C)(COP(=O)([O-])OP(=O)([O-])OC[C@H]1O[C@@H](N2C=NC3=C2N=CN=C3N)[C@H](O)[C@@H]1OP(=O)([O-])[O-])[C@@H](O)C(=O)NCCC(=O)NCCS.[H]O[H].[H]O[H].[H]O[H].[H]O[H]
Status: preliminary, chemically balanced.

Enzymes curated in Swiss-Prot (2 proteins, 2 organisms):
- Aspergillus niger (strain ATCC MYA-4892 / CBS 513.88 / FGSC A1513): otaA, Highly reducing polyketide synthase otaA (A2R6H1; physiological direction left-to-right; experimental; PMID:27959549)
- Aspergillus carbonarius (strain ITEM 5010): otaA, Highly reducing polyketide synthase otaA (A0A1R3RGK0; physiological direction left-to-right; curator inference; PMID:24699234)

Literature: PMID:24699234, PMID:30054361

These participants make up RHEA:72767: 4 malonyl-CoA + acetyl-CoA + 5 NADPH + 9 H(+) = 7-methylmellein + 3 CO2 + 5 NADP(+) + 5 CoA + 4 H2O
Cross-references: MetaCyc RXN-21096
Comment: The reaction has only been inferred from deletion experiments.
